Organism: Homo sapiens
Category: Drug Action

## Compounds and other labels in the diagram
Capsaicin

Pathway: Capsaicin Drug Metabolism Action Pathway (SMP0144114, PW145782)